Relations of Homo sapiens PCK2 in KEGG, through Pathway Commons
Pathway Commons derived these pairs by rule from the database's reactions. Any PMIDs belong to those reactions, and may not test the pair.

PCK2 catalyses a step that follows the step catalysed by DDO; ENTPD3; NIT2.
PCK2 catalyses a step that precedes the step catalysed by ENTPD3; ENTPD5; NANS [PMID 10749855]; NUDT16.